# M6PR
Organism: Homo sapiens
Identifier: P20645
Protein name: Cation-dependent mannose-6-phosphate receptor

Regulation collected from pathway and interaction resources:
- PLIN3 (Perilipin-3) activates M6PR [HINT, HPRD, Lit-BM-17, SIGNOR; PMID 10829017, 9590177]
- GCC2 (GRIP and coiled-coil domain-containing protein 2) activates M6PR [SIGNOR; PMID 18195106]
- RABEPK (Rab9 effector protein with kelch motifs) activates M6PR [SIGNOR; PMID 9230071]
- STX10+STX16+VAMP3+VTI1A complex activates M6PR [SIGNOR; PMID 18195106]
- FOXP3 (Forkhead box protein P3) regulates transcription of M6PR [HTRIdb; PMID 20554955]
- hsa-miR-204-5p targets the mRNA of M6PR [miRTarBase; PMID 21282569]
- hsa-miR-211 targets the mRNA of M6PR [miRTarBase; PMID 24039954]
- Binding partners, no direction known: GGA1 [DOMINO, HPRD, Lit-BM-17, SPIKE; PMID 11387475, 15044437]; GGA3 [DOMINO, HINT, HPRD, Lit-BM-17, SPIKE; PMID 11387475, 11859375]

Intercellular roles and location: cell surface, intracellular, plasma membrane, plasma membrane transmembrane, transmembrane, transmembrane predicted